Organism: Sus scrofa (Pig)

Member: Cytidine monophosphate-N-acetylneuraminic acid hydroxylase, UniProt O19074, EC 1.14.18.2
  CMP-N-acetyl-beta-neuraminate + 2 Fe(II)-[cytochrome b5] + O2 + 2 H(+) = CMP-N-glycoloyl-beta-neuraminate + 2 Fe(III)-[cytochrome b5] + H2O [RHEA:16145] PMID:8647250
  Cofactors: [2Fe-2S] cluster
  Location: Cytoplasm

Pathway: N-acetylneuraminate metabolism (amino-sugar metabolism) in Sus scrofa (Pig).
